Relations of Homo sapiens SNORD114-13 in Comparative Toxicogenomics Database, through Pathway Commons

SNORD114-13 is affected by benzo[a]pyrene [PMID 27901495]; methylisothiazolinone [PMID 31629900].